An enzyme

The enzyme described above: Transferred to 2.5.1.75
EC 2.5.1.8
Class: Transferases > Transferring alkyl or aryl groups, other than methyl groups > Transferring alkyl or aryl groups, other than methyl groups (only sub-subclass identified to date)

Comment
- Transferred entry: tRNA isopentenyltransferase. As it is now known that the substrate is dimethylallyl diphosphate, the enzyme has been transferred to EC 2.5.1.75, tRNA dimethylallyltransferase

History
- EC 2.5.1.8 created 1972, deleted 2009
